RHEA:16153: primary-amine oxidase

Enzyme classification: EC 1.4.3.21, primary-amine oxidase
Equation: a primary methyl amine + O2 + H2O = an aldehyde + H2O2 + NH4(+)
Left side:
- a primary methyl amine [primary methyl ammonium ion]: CHEBI:228804; formula CH5NR, charge 1; SMILES *C[NH3+]
- O2 [dioxygen]: CHEBI:15379; formula O2, charge 0; SMILES O=O
- H2O [water]: CHEBI:15377; formula H2O, charge 0; SMILES O
Right side:
- an aldehyde [aldehyde]: CHEBI:17478; formula CHOR, charge 0; SMILES *C=O
- H2O2 [hydrogen peroxide]: CHEBI:16240; formula H2O2, charge 0; SMILES OO
- NH4(+) [ammonium]: CHEBI:28938; formula H4N, charge 1; SMILES [NH4+]
Reaction SMILES (left to right): *C[NH3+].O=O.[H]O[H]>>*C([H])=O.[H]OO[H].[H][N+]([H])([H])[H]
Status: approved, chemically balanced.
Gene Ontology function: GO:0008131 primary methylamine oxidase activity
Cross-references: EcoCyc AMINEOXID-RXN; MetaCyc AMINEOXID-RXN; KEGG R01853
Specific form of: an aliphatic amine + A + H2O = an aldehyde + AH2 + NH4(+) (RHEA:51128)
General form of 23 reaction(s):
- putrescine + O2 + H2O = 4-aminobutanal + H2O2 + NH4(+) (RHEA:18273)
- ethanolamine + O2 + H2O = glycolaldehyde + H2O2 + NH4(+) (RHEA:18581)
- L-lysine + O2 + H2O = (S)-2-amino-6-oxohexanoate + H2O2 + NH4(+) (RHEA:22548)
- 2-phenylethylamine + O2 + H2O = 2-phenylacetaldehyde + H2O2 + NH4(+) (RHEA:25265)
- histamine + O2 + H2O = imidazole-4-acetaldehyde + H2O2 + NH4(+) (RHEA:25625)
- dopamine + O2 + H2O = 3,4-dihydroxyphenylacetaldehyde + H2O2 + NH4(+) (RHEA:27946)
- tyramine + O2 + H2O = (4-hydroxyphenyl)acetaldehyde + H2O2 + NH4(+) (RHEA:30591)
- 3-nitrotyramine + O2 + H2O = 4-hydroxy-3-nitrophenylacetaldehyde + H2O2 + NH4(+) (RHEA:35107)
- tryptamine + O2 + H2O = indole-3-acetaldehyde + H2O2 + NH4(+) (RHEA:59416)
- methylamine + O2 + H2O = formaldehyde + H2O2 + NH4(+) (RHEA:59420)
- benzylamine + O2 + H2O = benzaldehyde + H2O2 + NH4(+) (RHEA:59424)
- kynuramine + O2 + H2O = 3-(2-aminophenyl)-3-oxopropanal + H2O2 + NH4(+) (RHEA:59596)
- 5-methoxytryptamine + O2 + H2O = 5-methoxyindoleacetaldehyde + H2O2 + NH4(+) (RHEA:59600)
- spermidine + O2 + H2O = N-(4-aminobutyl)-3-aminopropanal + H2O2 + NH4(+) (RHEA:59604)
- serotonin + O2 + H2O = (5-hydroxyindol-3-yl)acetaldehyde + H2O2 + NH4(+) (RHEA:69072)
- (R)-noradrenaline + O2 + H2O = (R)-3,4-dihydroxymandelaldehyde + H2O2 + NH4(+) (RHEA:69076)
- cadaverine + O2 + H2O = 5-aminopentanal + H2O2 + NH4(+) (RHEA:69132)
- spermine + 2 O2 + 2 H2O = spermine dialdehyde + 2 H2O2 + 2 NH4(+) (RHEA:69136)
- agmatine + O2 + H2O = 4-guanidinobutanal + H2O2 + NH4(+) (RHEA:69144)
- spermine + O2 + H2O = spermine monoaldehyde + H2O2 + NH4(+) (RHEA:69148)
- N-acetylputrescine + O2 + H2O = 4-acetamidobutanal + H2O2 + NH4(+) (RHEA:70283)
- N-methylputrescine + O2 + H2O = 4-methylaminobutanal + H2O2 + NH4(+) (RHEA:71015)
- N(tele)-methylhistamine + O2 + H2O = 1-methylimidazole-4-acetaldehyde + H2O2 + NH4(+) (RHEA:78367)

Enzymes curated in Swiss-Prot (47 proteins, 25 organisms):
- Arabidopsis thaliana (Mouse-ear cress): CuAOalpha2, Amine oxidase [copper-containing] alpha 2, peroxisomal (F4IAX0; physiological direction left-to-right; experimental; PMID:28383668); CuAOalpha3, Amine oxidase [copper-containing] alpha 3, peroxisomal (F4IAX1; physiological direction left-to-right; experimental; PMID:23915037); AO1, Primary amine oxidase 1 (O23349; experimental; PMID:9681017); At1g31672, Primary amine oxidase 2 (P0DO00; by similarity); CuAOgamma1, Amine oxidase [copper-containing] gamma 1 (Q8H1H9; physiological direction left-to-right; experimental; PMID:23915037); CuAOzeta, Amine oxidase [copper-containing] zeta, peroxisomal (Q8L866; physiological direction left-to-right; experimental; PMID:23915037, PMID:24287136); CuAOgamma2, Amine oxidase [copper-containing] gamma 2 (Q9M2B9; physiological direction left-to-right; by similarity)
- Arthrobacter globiformis: Phenylethylamine oxidase (P46881; experimental; PMID:8147851); Histamine oxidase (Q59118; by similarity)
- Bos taurus (Bovine): Primary amine oxidase, lung isozyme (O46406; by similarity); MAOA, Amine oxidase [flavin-containing] A (P21398; by similarity); MAOB, Amine oxidase [flavin-containing] B (P56560; experimental; PMID:8003474); Primary amine oxidase, liver isozyme (Q29437; by similarity)
- Danio rerio (Zebrafish) (Brachydanio rerio): mao, Amine oxidase [flavin-containing] (Q6NSN2; experimental; PMID:15621520, PMID:16917825)
- Erythroxylum coca (Coca plant): AOC1, Spermidine copper dependent amine oxidase 1 (A0A9E9KU97; experimental; PMID:36442128); AOC2, Spermidine copper dependent amine oxidase 2 (A0A9E9KUR1; experimental; PMID:36442128)
- Escherichia coli (strain K12): tynA, Primary amine oxidase (P46883; experimental; PMID:10387067, PMID:10576737, PMID:9048544)
- Heliotropium indicum (Indian heliotrope): HSO, Homospermidine oxidase (A0A8T9EMC0; physiological direction left-to-right; experimental; PMID:35212762); AO2, Copper amine oxidase 2 (A0A8T9EMJ1; physiological direction left-to-right; experimental; PMID:35212762)
- Homo sapiens (Human): MAOA, Amine oxidase [flavin-containing] A (P21397; experimental; PMID:18391214, PMID:20493079, PMID:24169519, PMID:8316221); MAOB, Amine oxidase [flavin-containing] B (P27338; physiological direction left-to-right; experimental; PMID:11049757, PMID:11134050, PMID:20493079, PMID:8316221, PMID:8665924)
- Klebsiella michiganensis (strain ATCC 8724 / DSM 4798 / JCM 20051 / NBRC 3318 / NRRL B-199 / KCTC 1686 / BUCSAV 143 / CCM 1901): maoA, Primary amine oxidase (P80695; experimental; PMID:9043125)
- Mus musculus (Mouse): Maoa, Amine oxidase [flavin-containing] A (Q64133; experimental; PMID:7792602); Maob, Amine oxidase [flavin-containing] B (Q8BW75; physiological direction left-to-right; experimental; PMID:4156831)
- Nicotiana tabacum (Common tobacco): DAO1, Diamine oxidase [copper-containing] 1, peroxisomal (A0A1S3XSG2; physiological direction left-to-right; experimental; PMID:24287136); MPO1, N-methylputrescine oxidase 1, peroxisomal (A0A1S4BDC4; physiological direction left-to-right; experimental; PMID:17174363, PMID:17283012, PMID:24287136)
- Pichia angusta (Yeast) (Hansenula polymorpha): AMO, Peroxisomal primary amine oxidase (P12807; experimental; PMID:17409383, PMID:20684524, PMID:23452079, PMID:7556609, PMID:9551552)
- Rattus norvegicus (Rat): Maob, Amine oxidase [flavin-containing] B (P19643; physiological direction left-to-right; experimental; PMID:20493079, PMID:4156831); Maoa, Amine oxidase [flavin-containing] A (P21396; experimental; PMID:18391214, PMID:20493079, PMID:9162023)
- Schizosaccharomyces pombe (strain 972 / ATCC 24843) (Fission yeast): cao2, Copper amine oxidase-like protein cao2 (O42890; by similarity); cao1, Copper amine oxidase 1 (Q9P7F2; experimental; PMID:16946276)
- Arthrobacter sp. (strain P1): maoI, Primary amine oxidase (Q07121; by similarity); maoII, Copper methylamine oxidase (Q07123; by similarity)
- Canis lupus familiaris (Dog) (Canis familiaris): MAOA, Amine oxidase [flavin-containing] A (P58027; by similarity); MAOB, Amine oxidase [flavin-containing] B (Q7YRB7; by similarity)
- Cavia porcellus (Guinea pig): MAOB, Amine oxidase [flavin-containing] B (P58028; by similarity)
- Equus caballus (Horse): MAOA, Amine oxidase [flavin-containing] A (Q5NU32; by similarity)
- Erythroxylum novogranatense (Peruvian coca) (Erythroxylum coca var. novogranatense): AOC1, Spermidine copper dependent amine oxidase 1 (A0AAV8SWZ8; by similarity); AOC2, Spermidine copper dependent amine oxidase 2 (A0AAV8U3N8; by similarity)
- Klebsiella aerogenes (Enterobacter aerogenes): maoA, Primary amine oxidase (P49250; by similarity)
- Lens culinaris (Lentil) (Cicer lens): Primary amine oxidase (P49252; by similarity)
- Ovis aries (Sheep): MAOA, Amine oxidase [flavin-containing] A (O18851; by similarity)
- Pisum sativum (Garden pea) (Lathyrus oleraceus): Primary amine oxidase (Q43077; by similarity)
- Pongo abelii (Sumatran orangutan) (Pongo pygmaeus abelii): MAOA, Amine oxidase [flavin-containing] A (Q5RE60; by similarity); MAOB, Amine oxidase [flavin-containing] B (Q5RE98; by similarity)
- Sus scrofa (Pig): MAOB, Amine oxidase [flavin-containing] B (Q6PLK3; by similarity); MAOA, Amine oxidase [flavin-containing] A (Q6Q2J0; by similarity)

Literature: PMID:8920635, PMID:16046623, PMID:7622512, PMID:9677370, PMID:11156689, PMID:11985492, PMID:10668504, PMID:14697905, PMID:9405045, PMID:7337701
